Zoxazolamine
organism not stated, Comparative Toxicogenomics Database, MeSH D015049

Interactions in context:
- CYP1A2 protein results in increased metabolism of and results in decreased activity of Zoxazolamine (PMID 16109766)
- CYP2E1 protein results in increased metabolism of and results in decreased activity of Zoxazolamine (PMID 16109766)
